Reaction: PfkA + Enolase <-> Enolase-PfkA complex (SABIO-RK)

Bacillus subtilis: enzyme, pfkA (O34529), eno (P37869). Source: Dissection of the network of interactions that links RNA processing with glycolysis in the Bacillus subtilis degradosome (PMID 22198292).
  PfkA + Enolase => Enolase-PfkA complex